Organism: Bos taurus (Bovine)

Sub-pathway: GMP from 3',5'-cyclic GMP
Step 1 of 1: cGMP-specific 3',5'-cyclic phosphodiesterase, gene PDE5A, UniProt Q28156, EC 3.1.4.35
  3',5'-cyclic GMP + H2O => GMP + H(+) [RHEA:16957]
  Cofactors: Zn(2+), Mg(2+)
  Regulation: Most potently inhibited by zaprinast and dipyridamole.
  Function: Plays a role in signal transduction by regulating the intracellular concentration of cyclic nucleotides. This phosphodiesterase catalyzes the specific hydrolysis of cGMP to 5'-GMP (PubMed:8530505). Specifically regulates nitric-oxide-generated cGMP (By similarity).

Pathway: 3',5'-cyclic GMP degradation (purine metabolism) in Bos taurus (Bovine).
